Organism: Homo sapiens

Ligands in cell-cell communication lists:
1. DHH (Desert hedgehog protein): listed by OmniPath ligrecextra
2. IHH (Indian hedgehog protein): listed by OmniPath ligrecextra
3. SHH (Sonic hedgehog protein): listed by OmniPath ligrecextra

Receptor: CDON+PTCH1